One subsystem of iIT341, a genome-scale metabolic model of Helicobacter pylori 26695: 4 reactions and 4 genes.

1. Aspartate-semialdehyde dehydrogenase, EC 1.2.1.11
   L-Aspartate 4-semialdehyde + NADP+ + Phosphate ⇌ 4-Phospho-L-aspartate + H+ + NADPH  (cytosol)
   Genes: HP1189
   Rhea 24285, 24284; KEGG R02291; MetaNetX MNXR96039

2. Aspartate kinase, EC 2.7.2.4
   L-Aspartate + ATP ⇌ 4-Phospho-L-aspartate + ADP  (cytosol)
   Genes: HP1229
   Rhea 23779, 23777; KEGG R00480; MetaNetX MNXR96085

3. L-aspartase, EC 4.3.1.1
   L-Aspartate → Fumarate + Ammonium  (cytosol)
   Genes: aspA [HP0649]
   Rhea 16603, 16604; KEGG R00490; MetaNetX MNXR96099

4. Aspartate transaminase, EC 2.6.1.1
   2-Oxoglutarate + L-Aspartate ⇌ L-Glutamate + Oxaloacetate  (cytosol)
   Genes: HP0672
   Rhea 21824, 21827; KEGG R00355; MetaNetX MNXR96079

Subsystem: Aspartate Metabolism